Organism: Homo sapiens
Source: UbiBrowser, known E3 ligase substrates

Substrates (1):
- PEX7 (peroxisomal biogenesis factor 7): PMID 30378028

E3 family: Other
E3 ubiquitin ligase: IL17RB (interleukin 17 receptor B)
